SynGO synapse annotation of Itgb4
GO-CAM causal activity model. Organism: Rattus norvegicus.
Rationale: Fig.1: "at DIV21, mature Purkinje cells were positive for both α3 and α5 integrin. α 3 puncta were present on both soma, dendritic shaft and on a subset of spines but with no particular pattern of distribution (Fig 1B). Similarly, staining for integrin α5 was scattered homogeneously over the entire cell, but was prominent on dendritic spines identified by proximity to puncta of bassoon staining (Fig 1A). Integrin β4 staining was also seen on a subset of spines scattered over the dendrites (Fig 1C). Our results suggest that in conditions of mixed cerebellar culture deprived of climbing fibres, integrins are homogeneously distributed over the dendritic tree of Purkinje cells. In order to verify that integrins are present in the postsynaptic regions, we performed a subcellular fractionation of cerebellar cultures according to the method of [27], and found β1 integrin enriched in the synaptoneurosome fraction." 3/7/2018 Pim - Localization to the postsynaptic membrane is derived from the TM domain present in integrin protein and the effect of exposure to peptides applied in the culture medium. - Based on the known transmembrane topology of the protein, the "integral component of ... membrane" term was chosen.. Experimental description: - "E18 embryos were removed by cesarean-section from a terminally CO2-anesthetized pregnant Sprague-Dawley rat. "

Annotated activities:
1. activity of Itgb4 [cell-based assay, confocal microscopy, immunodetection assay: PMID 27518800]
   occurs in: postsynaptic membrane (part of glutamatergic synapse (part of cerebellum)) [PMID 27518800]

Gene products: Itgb4